Prilocaine
Homo sapiens, Comparative Toxicogenomics Database, MeSH D011318

Prilocaine results in increased expression of protein:
- IL6, NOS2 (PMID 37561044)

Prilocaine results in increased phosphorylation of protein:
- AKT1 (PMID 37561044)

Interactions in context:
- Prilocaine results in increased expression of and results in increased phosphorylation of RELA protein (PMID 37561044)

Effects on cell and tissue processes:
- N-benzoylphenylalanylphenylalinol acetate affects the reaction [Prilocaine results in decreased cellular metabolic process], in Retinal Pigment Epithelium, Cell Line (PMID 37561044)
- Prilocaine results in decreased cellular metabolic process, in Retinal Pigment Epithelium, Cell Line (PMID 37561044)
- Prilocaine affects nitrate metabolic process, in Retinal Pigment Epithelium, Cell Line (PMID 37561044)
- [Prilocaine affects nitrate metabolic process] which results in increased abundance of Nitrates, in Retinal Pigment Epithelium, Cell Line (PMID 37561044)
- Prilocaine affects reactive nitrogen species metabolic process, in Retinal Pigment Epithelium, Cell Line (PMID 37561044)
- [Prilocaine affects reactive nitrogen species metabolic process] which results in increased abundance of 3-nitrotyrosine, in Retinal Pigment Epithelium, Cell Line (PMID 37561044)
